Organism: Escherichia coli K-12 MG1655
Source: RegulonDB 14.5
Location: 699574-703611, reverse strand
Promoter sequences: the transcription start is the capital letter

Genes in order:
1. nagB (b0678): glucosamine-6-phosphate deaminase
2. nagA (b0677): N-acetylglucosamine-6-phosphate deacetylase
3. nagC (b0676): DNA-binding transcriptional dual regulator NagC
4. umpH (b0675): UMP phosphatase

Transcription units:
- nagC, from promoter nagCp1 (sigma70), start -271 from nagC, sequence cgccagcaggtgccaacattgaacagttcatttttgcgggtaaaacaatatactaccgtaAcggactttgtgtggatgaga. Unrated evidence, PMID 3550697, 8626331.
- nagC, from promoter nagCp2 (sigma70), start -414 from nagC, sequence acctggcctggcgggcgcgatcctcgacgaagctgacatttattgcggtattattgctgaTggcctgcatgttgattacgc. Unrated evidence, PMID 3550697, 8626331.
- umpH, from promoter umpHp, start -26 from umpH, sequence ctcaacggtattttgctccagcatttgctggaaaattaatgtgcttttatagtggcgcttAttgttgtcaatattctgggt. Unrated evidence, PMID 2668691.
- nagA, from promoter nagAp, start -424 from nagA, sequence gttcttacggaaaaattcatctgtttatgggcggtgtaggtaacgacggtcatattgcatTtaacgaaccggcgtcttctc; activated by PhoP-phosphorylated. Unrated evidence.
- nagB, nagA, nagC, umpH, from promoter nagBp (sigma70), start -97 from nagB, sequence atatcgttattatcactcccttttactggctaaaccagaaaacttattttatcattcaaaAaatcaggtcggattgacgcc; activated by CRP-cyclic-AMP; repressed by NagC, CRP-cyclic-AMP. Confirmed evidence, PMID 1766379, 2668691, 2693951, 3284790, 1848637.

Operon: nagBACD
